Serine/threonine-protein kinase STE20 (STE20, YHL007C, UniProt Q03497)

Organism: Saccharomyces cerevisiae S288C
EC: 2.7.11.1
General function: vacuole inheritance
Specific function: MAP4K component of the MAPK pathway required for the mating pheromone response, haploid invasive growth and diploid pseudohyphal development. Links the pheromone response G-protein beta gamma subunits to downstream signaling components. Needed for mating in haploid cells, induction of a mating-specific gene FUS1, induction of mating-specific morphologies, and pheromone-induced proliferation arrest. Required for the regulation of the actin polarization and bud emergence during cell cycle in G1. Involved in the high osmolarity glycerol (HOG) response. Phosphorylates 'Thr-307' and 'Ser-302' or 'Ser-306' of STE11 and 'Ser-357' of MYO3. Phosphorylates histone H2B to form H2BS10ph during meiosis and H(2)O(2)-induced apoptosis. Its interaction with CDC42 is required for both invasive growth and the formation of pseudohyphae. Its interaction with STE4 is required for the pheromone signaling.

Pathways:
Stress-activated signalling pathways: high osmolarity 1469654356 (PW002970); Stress-activated signalling pathways: high osmolarity test 1 (PW002773); Stress-activated signalling pathways: pheromone stress test 1 (PW012843); Stress-activated signalling pathways: starvation test 1 (PW003483)

Gene Ontology:
Function: cytoplasm; sterol import; incipient cellular bud site; histone kinase activity (H2B-S14 specific); mating projection tip; MAP kinase kinase kinase kinase activity; invasive growth in response to glucose limitation; activation of MAPKKK activity; protein phosphorylation; positive regulation of apoptotic process; pseudohyphal growth; stress granule assembly; signal transduction involved in filamentous growth; cellular response to heat; regulation of exit from mitosis; identical protein binding; budding cell apical bud growth; vacuole inheritance; bipolar cellular bud site selection; ATP binding; osmosensory signaling pathway via Sho1 osmosensor; pheromone-dependent signal transduction involved in conjugation with cellular fusion; negative regulation of gene expression; nucleus; negative regulation of sterol import by negative regulation of transcription from RNA polymerase II promoter